# L-gulonate 5-dehydrogenase
EC 1.1.1.380
Class: Oxidoreductases > Acting on the CH-OH group of donors > With NAD+ or NADP+ as acceptor
Systematic name: L-gulonate:NAD+ 5-oxidoreductase

Reaction
  L-gulonate + NAD+ = D-fructuronate + NADH + H+

Reactions in KEGG
  L-Gulonate + NAD+ <=> D-Fructuronate + NADH + H+ (R10848)

Substrates
  L-gulonate; NAD+

Products
  D-fructuronate; NADH; H+

Pathways
  Pentose and glucuronate interconversions (map00040)
  Metabolic pathways (map01100)

Comment
  The enzyme, characterized from the bacterium Halomonas elongata, participates in a pathway for L-gulonate degradation.

Orthologs
  L-gulonate 5-dehydrogenase (rspB, K08322): E. coli rspB

History
  EC 1.1.1.380 created 2014

References
  Cooper RA. The pathway for L-gulonate catabolism in Escherichia coli K-12 and Salmonella typhimurium LT-2. FEBS Lett 115:63-7 (1980) PMID:6993236
  Wichelecki DJ et al. Investigating the physiological roles of low-efficiency D-mannonate and D-gluconate dehydratases in the enolase superfamily: pathways for the catabolism of L-gulonate and L-idonate. Biochemistry 53:5692-9 (2014) PMID:25145794
